benzo(b)fluorene
Homo sapiens, Comparative Toxicogenomics Database, MeSH C041512

Benzo(b)fluorene results in increased expression of mRNA:
- AKR1C1, CYP1A1, CYP1A2, NQO1 (PMID 17253728)
- ALDH3A1, CYP1B1, GSTA1, HMOX1 (PMID 38673911)

Interactions in context:
- [retene co-treated with benzo(a)fluorene co-treated with benzo(b)fluorene co-treated with benzo(c)fluorene co-treated with triphenylene co-treated with benzo(e)pyrene co-treated with 1,12-benzoperylene] results in increased expression of ALDH3A1 mRNA (PMID 38673911)
- [retene co-treated with benzo(a)fluorene co-treated with benzo(b)fluorene co-treated with benzo(c)fluorene co-treated with triphenylene co-treated with benzo(e)pyrene co-treated with 1,12-benzoperylene] results in increased expression of CYP1A1 mRNA (PMID 38673911)
- [retene co-treated with benzo(a)fluorene co-treated with benzo(b)fluorene co-treated with benzo(c)fluorene co-treated with triphenylene co-treated with benzo(e)pyrene co-treated with 1,12-benzoperylene] results in increased expression of CYP1B1 mRNA (PMID 38673911)
- [retene co-treated with benzo(a)fluorene co-treated with benzo(b)fluorene co-treated with benzo(c)fluorene co-treated with triphenylene co-treated with benzo(e)pyrene co-treated with 1,12-benzoperylene] results in increased expression of HMOX1 mRNA (PMID 38673911)
- [retene co-treated with benzo(a)fluorene co-treated with benzo(b)fluorene co-treated with benzo(c)fluorene co-treated with triphenylene co-treated with benzo(e)pyrene co-treated with 1,12-benzoperylene] results in increased expression of TJP2 mRNA (PMID 38673911)
